EC 3.5.2.17, hydroxyisourate hydrolase (SABIO-RK enzyme)
Other names: 5-hydroxyisourate amidohydrolase; HIUHase; 5-hydroxyisourate hydrolase
Class: Hydrolases > Acting on carbon-nitrogen bonds, other than peptide bonds > In cyclic amides

Reactions measured:
- H2O + 5-Hydroxyisourate <-> 5-Hydroxy-2-oxo-4-ureido-2,5-dihydro-1H-imidazole-5-carboxylate